Curated chemical-gene interactions, Comparative Toxicogenomics Database (part 3 of 3)
Organism: Rattus norvegicus

- the compound results in increased apoptotic DNA fragmentation, in Thymus Gland, Cells (PMID 11097871)
- the compound results in increased apoptotic DNA fragmentation, in Thymocytes, Cells, Cultured (PMID 1649056)
- Dexamethasone inhibits the reaction [the compound results in increased apoptotic process], in Thymus Gland, Hematopoietic Stem Cells, Cells, Cultured (PMID 8048048)
- Rotenone inhibits the reaction [the compound results in increased apoptotic process], in Thymus Gland, Cells (PMID 11097871)
- the compound inhibits the reaction [Dexamethasone results in increased apoptotic process], in Thymus Gland, Hematopoietic Stem Cells, Cells, Cultured (PMID 8048048)
- the compound results in increased apoptotic process, in Thymus Gland, Cells (PMID 11097871)
- the compound results in increased apoptotic process, in Thymus Gland, Hematopoietic Stem Cells, Cells, Cultured (PMID 8048048)
- the compound results in increased apoptotic process, in Ovarian Follicle (PMID 29908848)
- the compound results in increased apoptotic process, in Uterus (PMID 29908848)
- the compound results in increased apoptotic process, in Leydig Cells (PMID 35430282)
- the compound results in increased apoptotic process, in Insulin-Secreting Cells, Cell Line, Tumor (PMID 35563431)
- Acetylcysteine inhibits the reaction [the compound results in increased astrocyte activation], in Cerebral Cortex (PMID 26079211)
- Phycocyanin inhibits the reaction [the compound results in increased astrocyte activation], in Cerebral Cortex (PMID 26079211)
- the compound results in increased astrocyte activation, in Cerebral Cortex (PMID 26079211)
- [the compound affects cellular response to cold] which results in increased brown fat cell differentiation, in Adipose Tissue, Brown (PMID 36638932)
- the compound results in decreased brown fat cell proliferation, in Adipose Tissue, Brown (PMID 36638932)
- the compound results in increased calcium-dependent cysteine-type endopeptidase activity, in Testis (PMID 28707438)
- Spermine inhibits the reaction [the compound results in increased cell death], in Thymocytes, Cells, Cultured (PMID 1649056)
- the compound results in increased cell death, in Thymocytes, Cells, Cultured (PMID 1649056)
- the compound results in decreased cell population proliferation, in Adipocytes (PMID 30172001)
- the compound results in decreased cell population proliferation, in Leydig Cells (PMID 35430282)
- the compound results in decreased cell redox homeostasis, in Kidney (PMID 27521499)
- Fatty Acids, Omega-3 inhibits the reaction [the compound affects cellular metabolic process], in Semen (PMID 32783468)
- the compound results in decreased cellular metabolic process, in Leydig Cells (PMID 35430282)
- the compound results in decreased cellular metabolic process, in Insulin-Secreting Cells, Cell Line, Tumor (PMID 35563431)
- the compound results in decreased cellular metabolic process, in Semen (PMID 32783468)
- the compound affects cellular response to cold, in Adipose Tissue, Brown (PMID 36638932)
- [the compound affects cellular response to cold] which affects lipid homeostasis, in Adipose Tissue, Brown (PMID 36638932)
- [[the compound affects cellular response to cold] which affects lipid homeostasis] which results in decreased abundance of Lipids, in Adipose Tissue, Brown (PMID 36638932)
- [the compound affects cellular response to cold] which results in decreased white fat cell differentiation, in Adipose Tissue, Brown (PMID 36638932)
- [the compound affects cellular response to cold] which results in increased collagen fibril organization, in Adipose Tissue, Brown (PMID 36638932)
- [the compound affects cellular response to cold] which results in increased detection of oxidative stress, in Adipose Tissue, Brown (PMID 36638932)
- [[the compound affects cellular response to cold] which results in increased detection of oxidative stress] which results in increased abundance of Superoxides, in Adipose Tissue, Brown (PMID 36638932)
- [the compound affects cellular response to cold] which results in increased lipid droplet formation, in Adipose Tissue, Brown (PMID 36638932)
- the compound results in increased cholesterol biosynthetic process, in Ovary (PMID 29908848)
- the compound results in increased cholesterol biosynthetic process, in Serum (PMID 30172001)
- the compound results in increased collagen biosynthetic process, in Ovary (PMID 29908848)
- the compound results in increased collagen biosynthetic process, in Uterus (PMID 29908848)
- the compound results in increased collagen fibril organization, in Adipose Tissue, Brown (PMID 36638932)
- the compound results in increased collagen fibril organization, in Mammary Glands, Animal (PMID 38936095)
- the compound results in increased detection of oxidative stress, in Adipose Tissue, Brown (PMID 36638932)
- [the compound results in increased detection of oxidative stress] which results in increased abundance of Superoxides, in Adipose Tissue, Brown (PMID 36638932)
- [[bisphenol A co-treated with the compound] affects estrous cycle phase] which results in decreased diestrus (PMID 31129395)
- [bisphenol A co-treated with the compound] results in decreased diestrus (PMID 31129395)
- [the compound affects estrous cycle phase] which results in decreased diestrus (PMID 31129395)
- the compound results in decreased diestrus (PMID 31129395)
- the compound affects estrogen metabolic process (PMID 26873547)
- [the compound affects estrogen metabolic process] which results in decreased abundance of Estrogens, in Serum (PMID 26873547)
- the compound results in decreased estrogen secretion, in Serum (PMID 29908848)
- the compound affects estrous cycle (PMID 28161095)
- the compound affects estrous cycle, in Vagina (PMID 38936095)
- [bisphenol A co-treated with the compound] affects estrous cycle phase (PMID 31129395)
- [[bisphenol A co-treated with the compound] affects estrous cycle phase] which results in decreased proestrus (PMID 31129395)
- [[bisphenol A co-treated with the compound] affects estrous cycle phase] which results in increased metestrus (PMID 31129395)
- the compound affects estrous cycle phase (PMID 31129395)
- [the compound affects estrous cycle phase] which results in decreased proestrus (PMID 31129395)
- the compound affects female gonad morphogenesis, in Ovary (PMID 38936095)
- the compound results in decreased glucose metabolic process, in Sertoli Cells (PMID 28993852)
- the compound results in decreased glutathione biosynthetic process, in Brain (PMID 26961604)
- the compound results in decreased glutathione biosynthetic process, in Testis (PMID 28707438)
- the compound results in decreased glutathione derivative biosynthetic process, in Cerebral Cortex (PMID 26079211)
- Acetylcysteine inhibits the reaction [the compound affects glutathione metabolic process], in Cerebral Cortex (PMID 26079211)
- Acetylcysteine inhibits the reaction [[the compound affects glutathione metabolic process] which results in decreased abundance of Glutathione], in Cerebral Cortex (PMID 26079211)
- the compound affects glutathione metabolic process, in Cerebral Cortex (PMID 26079211)
- the compound affects glutathione metabolic process, in Kidney (PMID 27521499)
- [the compound affects glutathione metabolic process] which results in decreased abundance of Glutathione, in Cerebral Cortex (PMID 26079211)
- [the compound affects glutathione metabolic process] which results in decreased abundance of Glutathione, in Kidney (PMID 27521499)
- Fatty Acids, Omega-3 inhibits the reaction [the compound results in decreased glutathione peroxidase activity], in Serum (PMID 32783468)
- the compound results in decreased glutathione peroxidase activity, in Serum (PMID 32783468)
- the compound affects import into cell, in Testis (PMID 28707438)
- [the compound affects import into cell] which results in decreased uptake of Copper, in Testis (PMID 28707438)
- [the compound affects import into cell] which results in decreased uptake of Zinc, in Testis (PMID 28707438)
- [the compound affects import into cell] which results in increased uptake of Calcium, in Testis (PMID 28707438)
- [the compound affects import into cell] which results in increased uptake of Evans Blue, in Testis (PMID 28707438)
- [the compound affects import into cell] which results in increased uptake of Iron, in Testis (PMID 28707438)
- [the compound affects import into cell] which results in increased uptake of Tin, in Testis (PMID 28707438)
- the compound results in decreased lactate biosynthetic process, in Sertoli Cells (PMID 28993852)
- the compound results in increased leukocyte migration involved in inflammatory response, in Mammary Glands, Animal (PMID 38936095)
- the compound results in increased lipid biosynthetic process, in Liver (PMID 25819109)
- the compound affects lipid catabolic process, in Serum (PMID 34902535)
- [the compound affects lipid catabolic process] which results in increased abundance of Malondialdehyde, in Serum (PMID 34902535)
- the compound results in increased lipid catabolic process, in Testis (PMID 28707438)
- the compound results in decreased lipid droplet formation, in Adipose Tissue, Brown (PMID 36638932)
- the compound results in increased lipid droplet formation, in Ovary (PMID 29908848)
- the compound affects lipid homeostasis, in Adipose Tissue, Brown (PMID 36638932)
- [the compound affects lipid homeostasis] which results in increased abundance of Lipids, in Adipose Tissue, Brown (PMID 36638932)
- Acetylcysteine inhibits the reaction [the compound results in increased lipid oxidation], in Cerebral Cortex (PMID 26079211)
- Fatty Acids, Omega-3 inhibits the reaction [[the compound results in increased lipid oxidation] which results in increased abundance of Malondialdehyde], in Serum (PMID 32783468)
- Phycocyanin inhibits the reaction [the compound results in increased lipid oxidation], in Cerebral Cortex (PMID 26079211)
- the compound results in increased lipid oxidation, in Cerebral Cortex (PMID 26079211)
- the compound results in increased lipid oxidation, in Kidney (PMID 27521499)
- the compound results in increased lipid oxidation, in Serum (PMID 32783468)
- [the compound results in increased lipid oxidation] which results in increased abundance of Malondialdehyde, in Serum (PMID 32783468)
- [the compound results in increased lipid oxidation] which results in increased abundance of Thiobarbituric Acid Reactive Substances, in Kidney (PMID 27521499)
- the compound results in decreased luteinization, in Ovary (PMID 28161095)
- the compound results in decreased maintenance of blood-brain barrier, in Cerebral Cortex (PMID 26079211)
- the compound results in decreased mammary gland alveolus development, in Mammary Glands, Animal (PMID 38936095)
- the compound results in decreased mammary gland bud formation, in Mammary Glands, Animal (PMID 38936095)
- the compound results in increased mast cell proliferation, in Adipose Tissue, White (PMID 30172001)
- the compound results in increased mast cell proliferation, in Adipose Tissue, Brown (PMID 36638932)
- the compound results in increased mast cell proliferation, in Mammary Glands, Animal (PMID 38936095)
- the compound results in decreased metal ion homeostasis, in Serum (PMID 28161095)
- the compound results in decreased metal ion homeostasis, in Ovary (PMID 28161095)
- [the compound results in decreased metal ion homeostasis] which results in increased abundance of Tin, in Serum (PMID 28161095)
- [the compound results in decreased metal ion homeostasis] which results in increased abundance of Tin, in Ovary (PMID 28161095)
- [bisphenol A co-treated with the compound] results in increased metestrus (PMID 31129395)
- the compound results in increased metestrus (PMID 31129395)
- the compound results in increased neuron death, in Cerebral Cortex, Neurons (PMID 26961604)
- the compound results in increased nitric oxide metabolic process, in Cerebral Cortex (PMID 26079211)
- the compound affects ovarian follicle development, in Ovarian Follicle (PMID 29908848)
- the compound affects ovulation cycle process, in Vagina (PMID 29908848)
- Acetylcysteine inhibits the reaction [the compound results in increased positive regulation of apoptotic process], in Cerebral Cortex (PMID 26079211)
- Phycocyanin inhibits the reaction [the compound results in increased positive regulation of apoptotic process], in Cerebral Cortex (PMID 26079211)
- the compound results in increased positive regulation of apoptotic process, in Cerebral Cortex (PMID 26079211)
- the compound results in increased positive regulation of apoptotic process, in Kidney (PMID 27521499)
- the compound results in increased positive regulation of apoptotic process, in Ovarian Follicle (PMID 28161095)
- the compound results in increased positive regulation of apoptotic process, in Endometrium, Epithelium (PMID 28161095)
- Acetylcysteine inhibits the reaction [the compound results in decreased positive regulation of autophagy], in Cerebral Cortex (PMID 26079211)
- Phycocyanin inhibits the reaction [the compound results in decreased positive regulation of autophagy], in Cerebral Cortex (PMID 26079211)
- the compound results in decreased positive regulation of autophagy, in Cerebral Cortex (PMID 26079211)
- the compound results in increased positive regulation of cell population proliferation, in Granulosa Cells (PMID 28161095)
- the compound results in increased positive regulation of cell population proliferation, in Theca Cells (PMID 28161095)
- the compound results in increased positive regulation of cellular extravasation, in Uterus, Leukocytes (PMID 28161095)
- the compound results in increased positive regulation of collagen biosynthetic process, in Mesenteric Arteries (PMID 26873547)
- the compound results in increased positive regulation of collagen biosynthetic process, in Kidney (PMID 27521499)
- the compound results in increased positive regulation of collagen biosynthetic process, in Uterus (PMID 28161095)
- the compound results in increased positive regulation of collagen biosynthetic process, in Ovary (PMID 28161095)
- the compound results in increased positive regulation of cytosolic calcium ion concentration, in Insulin-Secreting Cells, Cell Line (PMID 28180948)
- the compound results in increased positive regulation of ERK1 and ERK2 cascade, in Insulin-Secreting Cells, Cell Line (PMID 28180948)
- the compound results in decreased positive regulation of estrogen secretion, in Serum (PMID 27521499, 28161095)
- Acetylcysteine inhibits the reaction [the compound results in increased positive regulation of glutathione peroxidase activity], in Cerebral Cortex (PMID 26079211)
- Phycocyanin inhibits the reaction [the compound results in increased positive regulation of glutathione peroxidase activity], in Cerebral Cortex (PMID 26079211)
- the compound results in increased positive regulation of glutathione peroxidase activity, in Cerebral Cortex (PMID 26079211)
- the compound results in increased positive regulation of hydrogen peroxide biosynthetic process, in Kidney (PMID 27521499)
- 1,2-bis(2-aminophenoxy)ethane N,N,N',N'-tetraacetic acid acetoxymethyl ester inhibits the reaction [the compound results in increased positive regulation of insulin secretion involved in cellular response to glucose stimulus], in Insulin-Secreting Cells, Cell Line (PMID 28180948)
- Acetylcysteine inhibits the reaction [the compound results in increased positive regulation of insulin secretion involved in cellular response to glucose stimulus], in Insulin-Secreting Cells, Cell Line (PMID 28180948)
- Fulvestrant inhibits the reaction [the compound results in increased positive regulation of insulin secretion involved in cellular response to glucose stimulus], in Insulin-Secreting Cells, Cell Line (PMID 28180948)
- Ro 32-0432 inhibits the reaction [the compound results in increased positive regulation of insulin secretion involved in cellular response to glucose stimulus], in Insulin-Secreting Cells, Cell Line (PMID 28180948)
- the compound results in increased positive regulation of insulin secretion involved in cellular response to glucose stimulus, in Insulin-Secreting Cells, Cell Line (PMID 28180948)
- the compound results in increased positive regulation of macrophage chemotaxis, in Kidney (PMID 27521499)
- the compound results in increased positive regulation of mast cell chemotaxis, in Kidney (PMID 27521499)
- Acetylcysteine inhibits the reaction [the compound results in decreased positive regulation of multicellular organism growth] (PMID 26079211)
- Phycocyanin inhibits the reaction [the compound results in decreased positive regulation of multicellular organism growth] (PMID 26079211)
- the compound results in decreased positive regulation of multicellular organism growth (PMID 26079211)
- the compound results in increased positive regulation of neutrophil chemotaxis, in Kidney (PMID 27521499)
- the compound results in decreased positive regulation of nitric oxide biosynthetic process, in Mesenteric Arteries (PMID 26873547)
- 1,2-bis(2-aminophenoxy)ethane N,N,N',N'-tetraacetic acid acetoxymethyl ester inhibits the reaction [the compound results in increased positive regulation of protein kinase C activity], in Insulin-Secreting Cells, Cell Line (PMID 28180948)
- Acetylcysteine inhibits the reaction [the compound results in increased positive regulation of protein kinase C activity], in Insulin-Secreting Cells, Cell Line (PMID 28180948)
- Ro 32-0432 inhibits the reaction [the compound results in increased positive regulation of protein kinase C activity], in Insulin-Secreting Cells, Cell Line (PMID 28180948)
- the compound results in increased positive regulation of protein kinase C activity, in Insulin-Secreting Cells, Cell Line (PMID 28180948)
- 1,2-bis(2-aminophenoxy)ethane N,N,N',N'-tetraacetic acid acetoxymethyl ester inhibits the reaction [the compound results in increased positive regulation of reactive oxygen species biosynthetic process], in Insulin-Secreting Cells, Cell Line (PMID 28180948)
- Phycocyanin inhibits the reaction [the compound results in increased positive regulation of reactive oxygen species biosynthetic process], in Cerebral Cortex (PMID 26079211)
- the compound results in increased positive regulation of reactive oxygen species biosynthetic process, in Cerebral Cortex (PMID 26079211)
- the compound results in increased positive regulation of reactive oxygen species biosynthetic process, in Mesenteric Arteries (PMID 26873547)
- the compound results in increased positive regulation of reactive oxygen species biosynthetic process, in Insulin-Secreting Cells, Cell Line (PMID 28180948)
- the compound results in increased positive regulation of superoxide anion generation, in Kidney (PMID 27521499)
- Acetylcysteine inhibits the reaction [the compound results in increased positive regulation of superoxide dismutase activity], in Cerebral Cortex (PMID 26079211)
- Phycocyanin inhibits the reaction [the compound results in increased positive regulation of superoxide dismutase activity], in Cerebral Cortex (PMID 26079211)
- the compound results in increased positive regulation of superoxide dismutase activity, in Cerebral Cortex (PMID 26079211)
- the compound results in increased positive regulation of testosterone secretion, in Serum (PMID 28161095)
- 1,2-Dihydroxybenzene-3,5-Disulfonic Acid Disodium Salt inhibits the reaction [the compound promotes the reaction [Phenylephrine results in increased positive regulation of vasoconstriction]], in Mesenteric Arteries (PMID 26873547)
- 2-acetylphenothiazine inhibits the reaction [the compound promotes the reaction [Phenylephrine results in increased positive regulation of vasoconstriction]], in Mesenteric Arteries (PMID 26873547)
- 3-benzyl-7-(2-benzoxazolyl)thio-1,2,3-triazolo(4,5-d)pyrimidine inhibits the reaction [the compound promotes the reaction [Phenylephrine results in increased positive regulation of vasoconstriction]], in Mesenteric Arteries (PMID 26873547)
- CAT protein inhibits the reaction [the compound promotes the reaction [Phenylephrine results in increased positive regulation of vasoconstriction]], in Mesenteric Arteries (PMID 26873547)
- the compound promotes the reaction [Phenylephrine results in increased positive regulation of vasoconstriction], in Mesenteric Arteries (PMID 26873547)
- [bisphenol A co-treated with the compound] results in decreased proestrus (PMID 31129395)
- the compound results in decreased proestrus (PMID 31129395)
- the compound affects progesterone metabolic process, in Serum (PMID 38936095)
- [the compound affects progesterone metabolic process] which results in increased abundance of Progesterone, in Serum (PMID 38936095)
- the compound results in increased progesterone secretion, in Serum (PMID 29908848)
- the compound results in increased protein oxidation, in Testis (PMID 28707438)
- the compound results in decreased pyruvate metabolic process, in Sertoli Cells (PMID 28993852)
- the compound results in increased reactive nitrogen species metabolic process, in Kidney (PMID 27521499)
- [the compound results in increased reactive nitrogen species metabolic process] which results in increased abundance of Peroxynitrous Acid, in Kidney (PMID 27521499)
- the compound results in increased reactive oxygen species biosynthetic process, in Brain (PMID 26961604)
- the compound results in increased reactive oxygen species biosynthetic process, in Testis (PMID 28707438)
- the compound affects reactive oxygen species metabolic process, in Leydig Cells, Cells, Cultured (PMID 35430282)
- [the compound affects reactive oxygen species metabolic process] which results in increased abundance of Reactive Oxygen Species, in Leydig Cells, Cells, Cultured (PMID 35430282)
- the compound affects regulation of cell size, in Adipocytes (PMID 30172001)
- Fatty Acids, Omega-3 inhibits the reaction [the compound affects spermatogenesis], in Semen (PMID 32783468)
- the compound affects spermatogenesis, in Testis (PMID 28707438)
- the compound affects spermatogenesis, in Semen (PMID 32783468)
- Fatty Acids, Omega-3 inhibits the reaction [the compound affects sperm motility], in Semen (PMID 32783468)
- the compound results in decreased sperm motility, in Semen (PMID 32783468)
- the compound results in increased superoxide anion generation, in Ovary (PMID 29908848)
- Fatty Acids, Omega-3 inhibits the reaction [[the compound affects testosterone biosynthetic process] which results in decreased abundance of Testosterone], in Serum (PMID 32783468)
- the compound affects testosterone biosynthetic process, in Serum (PMID 32783468, 34902535, 35430282)
- the compound affects testosterone biosynthetic process, in Leydig Cells, Cells, Cultured (PMID 35430282)
- [the compound affects testosterone biosynthetic process] which results in decreased abundance of Testosterone, in Serum (PMID 32783468, 35430282)
- [the compound affects testosterone biosynthetic process] which results in decreased abundance of Testosterone, in Leydig Cells, Cells, Cultured (PMID 35430282)
- [the compound affects testosterone biosynthetic process] which results in increased abundance of Testosterone, in Serum (PMID 34902535)
- the compound results in increased triglyceride biosynthetic process, in Serum (PMID 30172001)
- the compound results in increased vasculature development, in Mammary Glands, Animal (PMID 38936095)
- the compound promotes the reaction [[NG-Nitroarginine Methyl Ester co-treated with Phenylephrine] results in increased vasoconstriction], in Aorta, Thoracic (PMID 34902535)
- the compound promotes the reaction [Phenylephrine results in increased vasoconstriction], in Aorta, Thoracic (PMID 34902535)
- the compound results in increased white fat cell proliferation, in Retroperitoneal Space (PMID 30172001)
- the compound results in increased white fat cell proliferation, in Peritoneum (PMID 30172001)
- the compound results in increased white fat cell proliferation, in Adipose Tissue, Brown (PMID 36638932)

Compound: tributyltin (MeSH C011559)
